Regulatory mechanism of Y-27632 and AA on goat sperm metabolism
Positive In Vitro Effect of ROCK Pathway Inhibitor Y-27632 on Qualitative Characteristics of Goat Sperm Stored at Low Temperatures. Yongjie Xu, et al. Animals (Basel). 2024 May;14(10). PMC11117216, F10

The regulatory mechanism of Y-27632 and AA on goat sperm metabolism. (A) The regulatory mechanism of ROCK pathway inhibitor Y-27632 on sperm metabolism in goats. (B) The regulatory mechanism of ROCK pathway activator AA on sperm metabolism in goats. Gly, glycine; Ala, alanine; Thr, threonine; Leu, leucine; Glu, glutamate; Gln, glutamine; MDA, malonaldehyde; CAT, catalase; SOD, superoxide dismutase; ROS, reactive oxygen species; αKG, α-Ketoglutaric acid; ΔΨm, mitochondrial membrane potential; I, II, III, IV, and V represents the respiratory chain

Possible Homo sapiens genes, matched automatically to the figure's text: CAT, CRAT, GLYAT, SOD1, SOD2, SOD3, SLC2A1, ATP8A2
